Type: complex
Organism: Homo sapiens

Curated causal relations that act on it:
MCU (Calcium uniporter protein, mitochondrial) is a component of [this complex].
  Evidence (PMID 32315830; Homo sapiens): MCU is a Ca2+-selective channel that mediates mitochondrial Ca2+ influx. The human channel contains tetrameric pore-forming MCU, regulatory subunits MICU1/2, and EMRE that is required both for channel function and MICU1/2-mediated Ca2+ regulation.

MICU1 (Calcium uptake protein 1, mitochondrial) is a component of [this complex].
  Evidence (PMID 32315830; Homo sapiens): MCU is a Ca2+-selective channel that mediates mitochondrial Ca2+ influx. The human channel contains tetrameric pore-forming MCU, regulatory subunits MICU1/2, and EMRE that is required both for channel function and MICU1/2-mediated Ca2+ regulation.

MICU3 (Calcium uptake protein 3, mitochondrial) is a component of [this complex].
  Evidence (PMID 32315830; Homo sapiens): MCU is a Ca2+-selective channel that mediates mitochondrial Ca2+ influx. The human channel contains tetrameric pore-forming MCU, regulatory subunits MICU1/2, and EMRE that is required both for channel function and MICU1/2-mediated Ca2+ regulation.

SMDT1 (Essential MCU regulator, mitochondrial) is a component of [this complex].
  Evidence (PMID 32315830; Homo sapiens): MCU is a Ca2+-selective channel that mediates mitochondrial Ca2+ influx. The human channel contains tetrameric pore-forming MCU, regulatory subunits MICU1/2, and EMRE that is required both for channel function and MICU1/2-mediated Ca2+ regulation.

Regulated entity: MCU_MICU3_variant
Identifier: SIGNOR-C501
Members: MICU3, MCU, MICU1, SMDT1